Relations of Homo sapiens MDM4 in PhosphoSitePlus, through Pathway Commons

MDM4 has its phosphorylation controlled by ABL1 [PMID 19075013, 26148237, 29348869]; AKT1 [PMID 15788536, 16163388, 16227609, 16511560, 16511572, 16943424 and 18 more]; ATM [PMID 15788536, 16163388, 19432880, 19808970, 22120712, 23277204 and 5 more]; CDK1 [PMID 15735705]; CDK4 [PMID 27927748]; CHEK1 [PMID 15788536, 16163388, 16227609, 16511560, 16511572, 16943424 and 19 more]; CHEK2 [PMID 15788536, 16163388, 16227609, 16511560, 16511572, 16943424 and 19 more]; CSNK1A1 [PMID 16024788, 23028042, 27114532, 31462704]; MAPK14 [PMID 27927748].